A human signalling or metabolic network element (an asterisk marks a variant)

Definition:
(TUBA+TUBB) == MAPRE1 -> (NAV1+TRIO) -> RAC1 -> Actin

Steps:
1. (TUBA+TUBB) ((TUBA1A, TUBA1B, TUBA1C, TUBA3C, TUBA3D, TUBA3E, TUBA4A, TUBA8)+(TUBB, TUBB1, TUBB2A, TUBB2B, TUBB3, TUBB4A, TUBB4B, TUBB6, TUBB8)) forms a complex with MAPRE1.
2. MAPRE1 activates (NAV1+TRIO).
3. (NAV1+TRIO) activates RAC1.
4. RAC1 activates Actin (ACTB, ACTG1).

Genes:
* TUBA1A; tubulin alpha 1a (GeneID 7846)
* TUBA1B; tubulin alpha 1b (GeneID 10376)
* TUBA1C; tubulin alpha 1c (GeneID 84790)
* TUBA3C; tubulin alpha 3c (GeneID 7278)
* TUBA3D; tubulin alpha 3d (GeneID 113457)
* TUBA3E; tubulin alpha 3e (GeneID 112714)
* TUBA4A; tubulin alpha 4a (GeneID 7277)
* TUBA8; tubulin alpha 8 (GeneID 51807)
* TUBB; tubulin beta class I (GeneID 203068)
* TUBB1; tubulin beta 1 class VI (GeneID 81027)
* TUBB2A; tubulin beta 2A class IIa (GeneID 7280)
* TUBB2B; tubulin beta 2B class IIb (GeneID 347733)
* TUBB3; tubulin beta 3 class III (GeneID 10381)
* TUBB4A; tubulin beta 4A class IVa (GeneID 10382)
* TUBB4B; tubulin beta 4B class IVb (GeneID 10383)
* TUBB6; tubulin beta 6 class V (GeneID 84617)
* TUBB8; tubulin beta 8 class VIII (GeneID 347688)
* MAPRE1; microtubule associated protein RP/EB family member 1 (GeneID 22919)
* NAV1; neuron navigator 1 (GeneID 89796)
* TRIO; trio Rho guanine nucleotide exchange factor (GeneID 7204)
* RAC1; Rac family small GTPase 1 (GeneID 5879)

This network is Regulation of neurite extension, NAV1-TRIO.
KEGG network element N01837, Homo sapiens
Type: 

References:
* Akhmanova A and Steinmetz MO. Control of microtubule organization and dynamics: two ends in the limelight.
* van Haren J et al. Dynamic microtubules catalyze formation of navigator-TRIO complexes to regulate neurite extension.
